A biochemical reaction

Equation
ATP + Very-long-chain acyl-CoA + HCO3- <=> ADP + Orthophosphate + Very-long-chain alpha-carboxyacyl-CoA

Compounds
* ATP (C00002, C10H16N5O13P3)
* ADP (C00008, C10H15N5O10P2)
* Orthophosphate (C00009, H3PO4)
* HCO3- (C00288, HCO3)
* Very-long-chain acyl-CoA (C20876, C26H43N7O17P3SR)
* Very-long-chain alpha-carboxyacyl-CoA (C22857, C27H43N7O19P3SR)

Substrate-product pairs
* Very-long-chain acyl-CoA / Very-long-chain alpha-carboxyacyl-CoA (RC00626)

Pathways
* Mycolic acid biosynthesis (map00074)
* Metabolic pathways (map01100)
* Biosynthesis of secondary metabolites (map01110)

Modules
* Mycolic acid biosynthesis, meromycolic acid + alpha-carboxyacyl-CoA + trehalose => TMM => TDM/mAGP/GMM (M00887)

This reaction is very-long-chain acyl-CoA:carbon-dioxide ligase (ADP-forming).
KEGG reaction R13256

Enzymes
* (EC 6.4.1.-)

Orthologs
* acetyl-CoA/propionyl-CoA/long-chain acyl-CoA carboxylase, biotin carboxylase, biotin carboxyl carrier protein (bccA, pccA, K11263)
* long-chain acyl-CoA carboxylase carboxyl transferase subunit (accD4, K27093)
* propionyl-CoA/long-chain acyl-CoA carboxylase carboxyl transferase subunit (accD5, K27094)
* acyl-CoA carboxylase epsilon subunit (accE5, accE, K27095)

Comment
* general reaction

References
* Gago G et al. Biochemical and structural characterization of an essential acyl coenzyme A carboxylase from Mycobacterium tuberculosis. J Bacteriol 188:477-86 (2006) PMID:16385038
* Bazet Lyonnet B et al. Functional reconstitution of the Mycobacterium tuberculosis long-chain acyl-CoA carboxylase from multiple acyl-CoA subunits. FEBS J 284:1110-1125 (2017) PMID:28222482
* Pawelczyk J et al. The influence of AccD5 on AccD6 carboxyltransferase essentiality in pathogenic  and non-pathogenic Mycobacterium. Sci Rep 7:42692 (2017) PMID:28205597
* Oh TJ et al. Identification and characterization of Rv3281 as a novel subunit of a biotin-dependent acyl-CoA Carboxylase in Mycobacterium tuberculosis H37Rv. J Biol Chem 281:3899-908 (2006) PMID:16354663
